Caption: The key components in auxin perception and signaling in Arabidopsis. ARF proteins contain a non-conserved AD or RD flanked by an N-terminal DBD (composed of a B3 domain, a dimerization domain: DD, and a Tudor-like ancillary domain within the C-terminal region of the flanking domain: FD) and a C-terminal PB1 domain (previously referred to as domain III/IV). Parts of the DD and FD are found both N-terminal and C-terminal to the B3 domain. In this pathway, the TRANSPORT INHIBITOR RESPONSE 1/AUXIN SIGNALING F-BOX proteins (TIR1/AFBs) are F-box proteins that, together with other proteins (ASK1, CUL1, RBX), form the ubiquitin protein ligase complex, SCFTIR1. At low auxin levels (A), the Aux/IAA proteins form multimers with ARFs and recruit TPL to the chromatin. High levels of auxin (B) promote ubiquitination and degradation of Aux/IAAs through SCFTIR1∕AFB and the 26S proteasome (Kim et al., ; Guilfoyle and Hagen, , ; Szemenyei et al., ; Boer et al., ; Guilfoyle, ; Korasick et al., ; Salehin et al., ).
Paper: A Review of Auxin Response Factors (ARFs) in Plants. Si-Bei Li, et al. Front Plant Sci. 2016;7:47. PMC4737911, F1
Pathway figure: The key components in auxin perception and signaling in Arabidopsis
